Oxygen (part 10 of 15)
Homo sapiens, Comparative Toxicogenomics Database, MeSH D010100

- [Oxygen deficiency co-treated with Blood Glucose deficiency] results in decreased expression of TJP1 mRNA (PMID 31816286)
- [Oxygen deficiency co-treated with Blood Glucose deficiency] results in decreased expression of TJP1 protein (PMID 31816286)
- zafirlukast inhibits the reaction [[Oxygen deficiency co-treated with Blood Glucose deficiency] results in decreased expression of TJP1 mRNA] (PMID 31816286)
- zafirlukast inhibits the reaction [[Oxygen deficiency co-treated with Blood Glucose deficiency] results in decreased expression of TJP1 protein] (PMID 31816286)
- 3,5-bis(2-fluorobenzylidene)piperidin-4-one inhibits the reaction [Oxygen deficiency results in increased expression of TLR1 mRNA] (PMID 23452621)
- Curcumin inhibits the reaction [Oxygen deficiency results in increased expression of TLR1 mRNA] (PMID 23452621)
- Genistein inhibits the reaction [Oxygen deficiency results in increased expression of TLR1 mRNA] (PMID 23452621)
- Plant Extracts inhibits the reaction [Oxygen deficiency results in increased expression of TLR1 mRNA] (PMID 23452621)
- Resveratrol inhibits the reaction [Oxygen deficiency results in increased expression of TLR1 mRNA] (PMID 23452621)
- 3,5-bis(2-fluorobenzylidene)piperidin-4-one inhibits the reaction [Oxygen deficiency results in increased expression of TLR2 mRNA] (PMID 23452621)
- Curcumin inhibits the reaction [Oxygen deficiency results in increased expression of TLR2 mRNA] (PMID 23452621)
- Genistein inhibits the reaction [Oxygen deficiency results in increased expression of TLR2 mRNA] (PMID 23452621)
- Plant Extracts inhibits the reaction [Oxygen deficiency results in increased expression of TLR2 mRNA] (PMID 23452621)
- Resveratrol inhibits the reaction [Oxygen deficiency results in increased expression of TLR2 mRNA] (PMID 23452621)
- Chloroquine inhibits the reaction [Oxygen deficiency results in increased expression of TLR9 mRNA] (PMID 24273604)
- Oxygen deficiency inhibits the reaction [Chloroquine results in increased expression of TLR9 mRNA] (PMID 24273604)
- 1-cyclopropyl-4-(4-((5-methyl-3-(3-(4-(trifluoromethoxy)phenyl)-1,2,4-oxadiazol-5-yl)-1H-pyrazol-1-yl)methyl)pyridin-2-yl)piperazine inhibits the reaction [Oxygen deficiency results in increased expression of TMEM45A mRNA] (PMID 24403227)
- GSK1210151A inhibits the reaction [Oxygen deficiency results in increased expression of TMEM45A mRNA] (PMID 27292261)
- (+)-JQ1 compound inhibits the reaction [Oxygen deficiency results in increased expression of TMEM45A mRNA] (PMID 27292261)
- molibresib inhibits the reaction [Oxygen deficiency results in increased expression of TMEM45A mRNA] (PMID 27292261)
- 1-cyclopropyl-4-(4-((5-methyl-3-(3-(4-(trifluoromethoxy)phenyl)-1,2,4-oxadiazol-5-yl)-1H-pyrazol-1-yl)methyl)pyridin-2-yl)piperazine inhibits the reaction [Oxygen deficiency results in increased expression of TMEM74B mRNA] (PMID 24403227)
- 2-(4-morpholinyl)-8-phenyl-4H-1-benzopyran-4-one inhibits the reaction [Oxygen deficiency results in increased expression of TNF mRNA] (PMID 26974319)
- 2-(4-morpholinyl)-8-phenyl-4H-1-benzopyran-4-one inhibits the reaction [Oxygen deficiency results in increased secretion of TNF protein] (PMID 26974319)
- 3,5-bis(2-fluorobenzylidene)piperidin-4-one inhibits the reaction [Oxygen deficiency results in increased expression of TNF protein] (PMID 23452621)
- alpha-cyano-(3,4-dihydroxy)-N-benzylcinnamide promotes the reaction [Folic Acid inhibits the reaction [Oxygen deficiency results in increased expression of TNF mRNA]] (PMID 29685624)
- alpha-cyano-(3,4-dihydroxy)-N-benzylcinnamide promotes the reaction [Folic Acid inhibits the reaction [Oxygen deficiency results in increased secretion of TNF protein]] (PMID 29685624)
- Curcumin inhibits the reaction [Oxygen deficiency results in increased expression of TNF protein] (PMID 23452621)
- Cyclosporine inhibits the reaction [TNF protein results in decreased metabolism of Oxygen] (PMID 19744167)
- Folic Acid inhibits the reaction [Oxygen deficiency results in increased expression of TNF mRNA] (PMID 26974319, 29685624)
- Folic Acid inhibits the reaction [Oxygen deficiency results in increased secretion of TNF protein] (PMID 26974319, 29685624)
- Genistein inhibits the reaction [Oxygen deficiency results in increased expression of TNF protein] (PMID 23452621)
- KC7F2 compound inhibits the reaction [Oxygen deficiency results in increased expression of TNF mRNA] (PMID 26974319)
- KC7F2 compound inhibits the reaction [Oxygen deficiency results in increased secretion of TNF protein] (PMID 26974319)
- [Oxygen deficiency co-treated with Lipopolysaccharides] promotes the reaction [Ibuprofen results in increased expression of TNF protein] (PMID 15263833)
- Plant Extracts inhibits the reaction [Oxygen deficiency results in increased expression of TNF protein] (PMID 23452621)
- Resveratrol inhibits the reaction [Oxygen deficiency results in increased expression of TNF protein] (PMID 23452621)
- TNF protein results in decreased metabolism of Oxygen (PMID 19744167)
- 3,5-bis(2-fluorobenzylidene)piperidin-4-one inhibits the reaction [Oxygen deficiency results in increased expression of TNFRSF10A mRNA] (PMID 23452621)
- Curcumin inhibits the reaction [Oxygen deficiency results in increased expression of TNFRSF10A mRNA] (PMID 23452621)
- Genistein inhibits the reaction [Oxygen deficiency results in increased expression of TNFRSF10A mRNA] (PMID 23452621)
- Plant Extracts inhibits the reaction [Oxygen deficiency results in increased expression of TNFRSF10A mRNA] (PMID 23452621)
- Resveratrol inhibits the reaction [Oxygen deficiency results in increased expression of TNFRSF10A mRNA] (PMID 23452621)
- 3,5-bis(2-fluorobenzylidene)piperidin-4-one inhibits the reaction [Oxygen deficiency results in increased expression of TNFRSF10B mRNA] (PMID 23452621)
- Curcumin inhibits the reaction [Oxygen deficiency results in increased expression of TNFRSF10B mRNA] (PMID 23452621)
- Genistein inhibits the reaction [Oxygen deficiency results in increased expression of TNFRSF10B mRNA] (PMID 23452621)
- Plant Extracts inhibits the reaction [Oxygen deficiency results in increased expression of TNFRSF10B mRNA] (PMID 23452621)
- Plant Extracts promotes the reaction [Oxygen deficiency results in increased expression of TNFRSF10B mRNA] (PMID 23452621)
- Resveratrol inhibits the reaction [Oxygen deficiency results in increased expression of TNFRSF10B mRNA] (PMID 23452621)
- 3,5-bis(2-fluorobenzylidene)piperidin-4-one inhibits the reaction [Oxygen deficiency results in increased expression of TNFRSF1A mRNA] (PMID 23452621)
- Curcumin inhibits the reaction [Oxygen deficiency results in increased expression of TNFRSF1A mRNA] (PMID 23452621)
- Plant Extracts inhibits the reaction [Oxygen deficiency results in increased expression of TNFRSF1A mRNA] (PMID 23452621)
- Resveratrol inhibits the reaction [Oxygen deficiency results in increased expression of TNFRSF1A mRNA] (PMID 23452621)
- 3,5-bis(2-fluorobenzylidene)piperidin-4-one inhibits the reaction [Oxygen deficiency results in increased expression of TNFSF10 mRNA] (PMID 23452621)
- Curcumin inhibits the reaction [Oxygen deficiency results in increased expression of TNFSF10 mRNA] (PMID 23452621)
- Genistein inhibits the reaction [Oxygen deficiency results in increased expression of TNFSF10 mRNA] (PMID 23452621)
- Plant Extracts inhibits the reaction [Oxygen deficiency results in increased expression of TNFSF10 mRNA] (PMID 23452621)
- Resveratrol inhibits the reaction [Oxygen deficiency results in increased expression of TNFSF10 mRNA] (PMID 23452621)
- 3,5-bis(2-fluorobenzylidene)piperidin-4-one inhibits the reaction [Oxygen deficiency results in increased expression of TNFSF14 mRNA] (PMID 23452621)
- Curcumin inhibits the reaction [Oxygen deficiency results in increased expression of TNFSF14 mRNA] (PMID 23452621)
- Genistein inhibits the reaction [Oxygen deficiency results in increased expression of TNFSF14 mRNA] (PMID 23452621)
- Plant Extracts inhibits the reaction [Oxygen deficiency results in increased expression of TNFSF14 mRNA] (PMID 23452621)
- Resveratrol inhibits the reaction [Oxygen deficiency results in increased expression of TNFSF14 mRNA] (PMID 23452621)
- 4,4'-Diisothiocyanostilbene-2,2'-Disulfonic Acid inhibits the reaction [Oxygen deficiency results in increased expression of TP53 protein] (PMID 10951577)
- Acetylcysteine inhibits the reaction [Oxygen deficiency results in increased expression of TP53 protein] (PMID 10951577)
- [Betulinic Acid co-treated with Oxygen deficiency] results in increased expression of TP53 protein (PMID 33181113)
- Cannabidiol inhibits the reaction [[Oxygen co-treated with Ozone] results in increased expression of TP53 mRNA] (PMID 32992648)
- Cisplatin promotes the reaction [Oxygen deficiency results in increased expression of TP53 protein] (PMID 29690507)
- Cisplatin promotes the reaction [Oxygen deficiency results in increased expression of TP53 protein mutant form] (PMID 29690507)
- Ditiocarb inhibits the reaction [Oxygen deficiency results in increased expression of TP53 protein] (PMID 10951577)
- [Oxygen co-treated with Ozone] inhibits the reaction [Cannabidiol results in increased expression of TP53 mRNA] (PMID 32992648)
- [Oxygen co-treated with Ozone] results in increased expression of TP53 mRNA (PMID 32992648)
- Oxygen deficiency inhibits the reaction [Cisplatin results in increased expression of TP53 protein] (PMID 34126102)
- Oxygen deficiency inhibits the reaction [Doxorubicin results in increased expression of TP53 protein] (PMID 34126102)
- Oxygen deficiency inhibits the reaction [Etoposide results in increased phosphorylation of TP53 protein] (PMID 23144690)
- Oxygen deficiency results in increased expression of and results in increased activity of TP53 protein (PMID 10951577)
- pregna-4,17-diene-3,16-dione inhibits the reaction [Oxygen deficiency results in increased expression of TP53 protein] (PMID 35123992)
- [Tetrachlorodibenzodioxin co-treated with Oxygen deficiency] results in decreased expression of TP53 mRNA (PMID 19578757)
- [Tetrachlorodibenzodioxin co-treated with Oxygen deficiency] results in decreased expression of TP53 protein (PMID 19578757)
- TP53 gene mutant form results in increased metabolism of Oxygen (PMID 33070465)
- TP53 protein mutant form results in increased susceptibility to Oxygen deficiency (PMID 30381462)
- fasudil inhibits the reaction [Oxygen deficiency results in increased expression of TRPC1 protein] (PMID 30831131)
- Y 27632 inhibits the reaction [Oxygen deficiency results in increased expression of TRPC1 protein] (PMID 30831131)
- fasudil inhibits the reaction [Oxygen deficiency results in increased expression of TRPC6 protein] (PMID 30831131)
- Y 27632 inhibits the reaction [Oxygen deficiency results in increased expression of TRPC6 protein] (PMID 30831131)
- 2-(4-morpholinyl)-8-phenyl-4H-1-benzopyran-4-one inhibits the reaction [TXN protein results in decreased susceptibility to Oxygen] (PMID 20812253)
- TXN protein inhibits the reaction [Oxygen results in increased chemical synthesis of Reactive Oxygen Species] (PMID 20812253)
- TXN protein results in decreased susceptibility to Oxygen (PMID 20812253)
- U 0126 inhibits the reaction [TXN protein results in decreased susceptibility to Oxygen] (PMID 20812253)
- [cobaltous chloride results in decreased abundance of Oxygen] which results in increased expression of TXNDC5 mRNA (PMID 23326410)
- [cobaltous chloride results in decreased abundance of Oxygen] which results in increased expression of TXNDC5 protein (PMID 23326410)
- Catechin inhibits the reaction [Oxygen deficiency results in decreased expression of TXNRD1 protein] (PMID 35883890)
- [Oxygen deficiency co-treated with Catechin] results in increased expression of TXNRD1 mRNA (PMID 35883890)
- procyanidin B1 inhibits the reaction [Oxygen deficiency results in decreased expression of TXNRD1 protein] (PMID 35883890)
- TXNRD1 protein results in decreased susceptibility to Oxygen deficiency (PMID 35883890)
- [cobaltous chloride results in decreased abundance of Oxygen] which results in increased expression of UBE2I protein (PMID 38727079)
- [Acetaminophen co-treated with Oxygen deficiency] results in decreased expression of UGT1A1 mRNA (PMID 33811995)
- Oxygen deficiency inhibits the reaction [Acetaminophen results in increased expression of UGT1A1 mRNA] (PMID 33811995)
- Oxygen deficiency inhibits the reaction [Methylcholanthrene results in increased expression of UGT1A1 mRNA] (PMID 33811995)
- Oxygen deficiency promotes the reaction [Tetrachlorodibenzodioxin results in increased expression of UGT1A1 mRNA] (PMID 33811995)
- [Acetaminophen co-treated with Oxygen deficiency] results in decreased expression of UGT1A6 mRNA (PMID 33811995)
- [Aflatoxin B1 co-treated with Oxygen deficiency] results in decreased expression of UGT1A6 mRNA (PMID 33811995)
- [Methylcholanthrene co-treated with Oxygen deficiency] results in decreased expression of UGT1A6 mRNA (PMID 33811995)
- Oxygen deficiency inhibits the reaction [Acetaminophen results in increased expression of UGT1A6 mRNA] (PMID 33811995)
- Oxygen deficiency inhibits the reaction [Methylcholanthrene results in increased expression of UGT1A6 mRNA] (PMID 33811995)
- Oxygen deficiency inhibits the reaction [Tetrachlorodibenzodioxin results in increased expression of UGT1A6 mRNA] (PMID 33811995)
- 1-cyclopropyl-4-(4-((5-methyl-3-(3-(4-(trifluoromethoxy)phenyl)-1,2,4-oxadiazol-5-yl)-1H-pyrazol-1-yl)methyl)pyridin-2-yl)piperazine inhibits the reaction [Oxygen deficiency results in increased expression of UPK1A mRNA] (PMID 24403227)
- Oxygen inhibits the reaction [darinaparsin results in increased expression of UPP1 mRNA] (PMID 22535156)
- benzyloxycarbonylleucyl-leucyl-leucine aldehyde inhibits the reaction [Oxygen deficiency results in decreased expression of USP28 protein] (PMID 20046830)
- 2-(1H-indazol-4-yl)-6-(4-methanesulfonylpiperazin-1-ylmethyl)-4-morpholin-4-ylthieno(3,2-d)pyrimidine inhibits the reaction [Oxygen deficiency results in increased secretion of VEGFA protein] (PMID 21994956)
- 2-(4-morpholinyl)-8-phenyl-4H-1-benzopyran-4-one inhibits the reaction [Oxygen deficiency results in increased expression of VEGFA mRNA] (PMID 26974319)
- 3-(4-bromophenyl)-2-(ethylsulfonyl)-6-methylquinoxaline-1,4-dioxide inhibits the reaction [Oxygen deficiency results in increased expression of VEGFA mRNA] (PMID 20524035)
- 3-(4-bromophenyl)-2-(ethylsulfonyl)-6-methylquinoxaline-1,4-dioxide inhibits the reaction [Oxygen deficiency results in increased expression of VEGFA protein] (PMID 20524035)
- 3-(5'-hydroxymethyl-2'-furyl)-1-benzylindazole inhibits the reaction [Oxygen deficiency results in increased expression of VEGFA mRNA] (PMID 11286986, 28574600)
- 3-(5'-hydroxymethyl-2'-furyl)-1-benzylindazole inhibits the reaction [Oxygen deficiency results in increased expression of VEGFA protein] (PMID 28574600)
- 4'-O-methylalpinumisoflavone inhibits the reaction [Oxygen deficiency results in increased expression of VEGFA mRNA] (PMID 19091749)
- 4'-O-methylalpinumisoflavone inhibits the reaction [Oxygen deficiency results in increased expression of VEGFA protein] (PMID 19091749)
- 4'-O-methylalpinumisoflavone inhibits the reaction [Oxygen deficiency results in increased secretion of VEGFA protein] (PMID 19091749)
- annonacin inhibits the reaction [Oxygen deficiency results in increased expression of VEGFA mRNA] (PMID 20423107)
- annonacin inhibits the reaction [Oxygen deficiency results in increased secretion of VEGFA protein] (PMID 20423107)
- [Apigenin co-treated with Oxygen deficiency] affects the expression of VEGFA mRNA (PMID 35513012)
- [Apigenin co-treated with Oxygen deficiency] affects the expression of VEGFA protein (PMID 35513012)
- Apigenin inhibits the reaction [Oxygen deficiency results in increased expression of VEGFA mRNA] (PMID 20153296)
- Apigenin inhibits the reaction [Oxygen deficiency results in increased secretion of VEGFA protein] (PMID 20153296)
- bisphenol A promotes the reaction [Oxygen deficiency results in increased secretion of VEGFA protein] (PMID 30851587)
- butylbenzyl phthalate promotes the reaction [Oxygen deficiency results in increased secretion of VEGFA protein] (PMID 30851587)
- Cadmium inhibits the reaction [Oxygen deficiency results in increased expression of VEGFA mRNA] (PMID 10866824)
- [Curcumin analog co-treated with Sirolimus] inhibits the reaction [Oxygen deficiency results in increased expression of VEGFA protein] (PMID 20554536)
- [Curcumin analog co-treated with terpestacin] inhibits the reaction [Oxygen deficiency results in increased expression of VEGFA protein] (PMID 20554536)
- [Curcumin analog co-treated with Vorinostat] inhibits the reaction [Oxygen deficiency results in increased expression of VEGFA protein] (PMID 20554536)
- Curcumin analog inhibits the reaction [Oxygen deficiency results in increased expression of VEGFA protein] (PMID 20554536)
- Curcumin inhibits the reaction [Oxygen deficiency results in increased expression of and results in increased secretion of VEGFA protein] (PMID 23555722)
- Cycloheximide promotes the reaction [Oxygen deficiency results in increased expression of VEGFA mRNA] (PMID 8537383)
- deguelin inhibits the reaction [Oxygen deficiency results in increased expression of VEGFA mRNA] (PMID 17764071, 22745725)
- deguelin inhibits the reaction [Oxygen deficiency results in increased expression of VEGFA protein] (PMID 18575727)
- diallyl trisulfide inhibits the reaction [Oxygen deficiency results in increased expression of and results in increased secretion of VEGFA protein] (PMID 28574600)
- diallyl trisulfide inhibits the reaction [Oxygen deficiency results in increased expression of VEGFA mRNA] (PMID 28574600)
- Diethylhexyl Phthalate affects the reaction [Oxygen deficiency results in increased secretion of VEGFA protein] (PMID 30851587)
- dihydrotanshinone I inhibits the reaction [Oxygen deficiency results in increased expression of VEGFA mRNA] (PMID 26282490)
- dihydrotanshinone I inhibits the reaction [Oxygen deficiency results in increased expression of VEGFA protein] (PMID 26282490)
- diphenyleneiodonium inhibits the reaction [Oxygen deficiency results in increased expression of VEGFA mRNA] (PMID 23144690)
- Edaravone inhibits the reaction [Oxygen deficiency results in increased expression of VEGFA mRNA] (PMID 17889387)
- Edaravone inhibits the reaction [Oxygen deficiency results in increased expression of VEGFA protein] (PMID 17889387)
- Estradiol promotes the reaction [Oxygen deficiency results in increased secretion of VEGFA protein] (PMID 30851587)
- fatostatin affects the reaction [Lipids deficiency inhibits the reaction [Oxygen deficiency results in increased expression of VEGFA protein]] (PMID 26087400)
- fisetin inhibits the reaction [Oxygen deficiency results in increased expression of VEGFA mRNA] (PMID 20153296)
- fisetin inhibits the reaction [Oxygen deficiency results in increased secretion of VEGFA protein] (PMID 20153296)
- fisetin promotes the reaction [Oxygen deficiency results in increased expression of and results in increased localization of VEGFA protein] (PMID 20153296)
- galangin promotes the reaction [Oxygen deficiency results in increased expression of and results in increased localization of VEGFA protein] (PMID 20153296)
- genipin inhibits the reaction [Oxygen deficiency results in increased expression of VEGFA mRNA] (PMID 29630948)
- genipin inhibits the reaction [Oxygen deficiency results in increased secretion of VEGFA protein] (PMID 29630948)
- Glucosamine inhibits the reaction [Oxygen deficiency results in increased expression of VEGFA protein] (PMID 19254699)
- GSK1210151A promotes the reaction [Oxygen deficiency results in increased expression of VEGFA mRNA] (PMID 27292261)
- (+)-JQ1 compound inhibits the reaction [Oxygen deficiency results in increased expression of VEGFA mRNA] (PMID 27292261)
- KC7F2 compound inhibits the reaction [Oxygen deficiency results in increased expression of VEGFA mRNA] (PMID 26974319)
- Ketoconazole inhibits the reaction [Oxygen deficiency results in increased expression of VEGFA mRNA] (PMID 21566342)
- linderalactone inhibits the reaction [Oxygen deficiency results in increased expression of and results in increased secretion of VEGFA protein] (PMID 32173479)
- linderalactone inhibits the reaction [Oxygen deficiency results in increased expression of VEGFA mRNA] (PMID 32173479)
- Lipids deficiency inhibits the reaction [Oxygen deficiency results in increased expression of VEGFA protein] (PMID 26087400)
- Luteolin inhibits the reaction [Oxygen deficiency results in increased expression of VEGFA mRNA] (PMID 20153296)
- Luteolin inhibits the reaction [Oxygen deficiency results in increased secretion of VEGFA protein] (PMID 20153296)
- molibresib inhibits the reaction [Oxygen deficiency results in increased expression of VEGFA mRNA] (PMID 27292261)
- Mustard Gas inhibits the reaction [Oxygen deficiency results in increased expression of VEGFA mRNA] (PMID 26082309)
- Mustard Gas inhibits the reaction [Oxygen deficiency results in increased expression of VEGFA protein] (PMID 26082309)
- mycothiazole inhibits the reaction [Oxygen deficiency results in increased expression of VEGFA mRNA] (PMID 20637638)
- mycothiazole inhibits the reaction [Oxygen deficiency results in increased secretion of VEGFA protein] (PMID 20637638)
- myricetin promotes the reaction [Oxygen deficiency results in increased secretion of VEGFA protein] (PMID 20153296)
- Nitroprusside inhibits the reaction [Oxygen deficiency results in increased expression of VEGFA mRNA] (PMID 11286986)
- [Oxygen deficiency co-treated with eprenetapopt co-treated with Cisplatin] results in increased expression of VEGFA mRNA (PMID 29690507)
- [Oxygen deficiency co-treated with eprenetapopt] results in increased expression of VEGFA mRNA (PMID 29690507)
- Oxygen deficiency inhibits the reaction [ochratoxin A results in decreased expression of VEGFA protein] (PMID 21554934)
- Oxygen deficiency promotes the reaction [Lipopolysaccharides results in increased expression of VEGFA mRNA] (PMID 22087807)
- Oxygen deficiency results in increased expression of and results in increased localization of VEGFA protein (PMID 20153296)
- Oxygen deficiency results in increased expression of and results in increased secretion of VEGFA protein (PMID 20637638, 23555722, 28574600)
- Oxygen inhibits the reaction [Oxygen deficiency results in increased expression of VEGFA mRNA] (PMID 8537383)
- Polyphenols inhibits the reaction [Oxygen deficiency results in increased expression of VEGFA mRNA] (PMID 22279137)
- Polyphenols inhibits the reaction [Oxygen deficiency results in increased expression of VEGFA protein] (PMID 22279137)
- Propolis inhibits the reaction [Oxygen deficiency results in increased expression of VEGFA mRNA] (PMID 22279137)
- Propolis inhibits the reaction [Oxygen deficiency results in increased expression of VEGFA protein] (PMID 22279137)
- Quercetin inhibits the reaction [Oxygen deficiency results in increased secretion of VEGFA protein] (PMID 20153296)
- Quercetin promotes the reaction [Oxygen deficiency results in increased expression of and results in increased localization of VEGFA protein] (PMID 20153296)
- [Quinolones co-treated with Oxygen deficiency] results in increased expression of VEGFA mRNA (PMID 26082309)
- Quinolones inhibits the reaction [Mustard Gas inhibits the reaction [Oxygen deficiency results in increased expression of VEGFA protein]] (PMID 26082309)
- Resveratrol inhibits the reaction [Oxygen deficiency results in increased expression of VEGFA mRNA] (PMID 18674879)
- Resveratrol inhibits the reaction [Oxygen deficiency results in increased secretion of VEGFA protein] (PMID 23466666)
- [Rotenone co-treated with Thenoyltrifluoroacetone] inhibits the reaction [Oxygen deficiency results in increased expression of VEGFA mRNA] (PMID 17671207)
- Rotenone inhibits the reaction [Oxygen deficiency results in increased expression of VEGFA mRNA] (PMID 19091749, 23144690)
- Rotenone inhibits the reaction [Oxygen deficiency results in increased expression of VEGFA protein] (PMID 19091749)
- Rotenone inhibits the reaction [Oxygen deficiency results in increased secretion of VEGFA protein] (PMID 19091749, 19542490)
- SB 203580 inhibits the reaction [Oxygen deficiency results in increased expression of VEGFA mRNA] (PMID 13679210)
- Silybin promotes the reaction [Lipids deficiency inhibits the reaction [Oxygen deficiency results in increased expression of VEGFA protein]] (PMID 26087400)
- Sirolimus inhibits the reaction [Oxygen deficiency results in increased expression of VEGFA mRNA] (PMID 17968710)
- [Tetrachlorodibenzodioxin co-treated with Oxygen deficiency] results in increased expression of VEGFA mRNA (PMID 18072750)
- Minocycline inhibits the reaction [Oxygen deficiency results in increased expression of VEGFC mRNA] (PMID 24292262)
- Minocycline inhibits the reaction [Oxygen deficiency results in increased expression of VEGFD mRNA] (PMID 24292262)
- Polyphenols inhibits the reaction [Oxygen deficiency results in decreased expression of VHL protein] (PMID 22279137)
- Propolis inhibits the reaction [Oxygen deficiency results in decreased expression of VHL protein] (PMID 22279137)
- VHL protein results in increased susceptibility to Oxygen deficiency (PMID 24403227)
- [dictamnine co-treated with Oxygen deficiency] results in decreased expression of VIM protein (PMID 30266538)
- [Oxygen deficiency co-treated with Oxygen] results in decreased expression of VIM protein (PMID 34995009)
- [Paclitaxel co-treated with FV-429 compound] inhibits the reaction [Oxygen deficiency results in increased expression of WNT3A protein] (PMID 34648812)
- [Oxygen deficiency co-treated with Mitomycin] results in decreased activity of XDH protein (PMID 16226770)
- [[Oxygen deficiency results in increased abundance of Hypoxanthine] affects the reaction [XDH protein affects the metabolism of Hypoxanthine]] which affects the abundance of Hydroxyl Radical (PMID 7929072)
- [Tetrachlorodibenzodioxin co-treated with Mitomycin co-treated with Oxygen deficiency] affects the activity of XDH protein (PMID 16226770)
- [Tetrachlorodibenzodioxin co-treated with Oxygen deficiency] results in decreased activity of XDH protein (PMID 16226770)

Effects on cell and tissue processes:
- Niclosamide inhibits the reaction [[Oxygen deficiency affects 2-oxoglutarate metabolic process] which results in decreased abundance of Ketoglutaric Acids], in Neurons, Cell Line, Transformed (PMID 36318118)
- Niclosamide inhibits the reaction [[Oxygen deficiency affects 2-oxoglutarate metabolic process] which results in increased abundance of alpha-hydroxyglutarate], in Neurons, Cell Line, Transformed (PMID 36318118)
- Oxygen deficiency affects 2-oxoglutarate metabolic process, in Neurons, Cell Line, Transformed (PMID 36318118)
- [Oxygen deficiency affects 2-oxoglutarate metabolic process] which results in decreased abundance of Ketoglutaric Acids, in Neurons, Cell Line, Transformed (PMID 36318118)
- [Oxygen deficiency affects 2-oxoglutarate metabolic process] which results in increased abundance of alpha-hydroxyglutarate, in Neurons, Cell Line, Transformed (PMID 36318118)
- 1,2-Dihydroxybenzene-3,5-Disulfonic Acid Disodium Salt inhibits the reaction [Oxygen results in increased actin filament organization], in Lung, Cell Line (PMID 23517783)
- exoenzyme C3, Clostridium botulinum inhibits the reaction [Oxygen results in increased actin filament organization], in Lung, Cell Line (PMID 23517783)
- Oxygen results in increased actin filament organization, in Lung, Cell Line (PMID 23517783)
- [MYH7 gene mutant form results in increased aerobic respiration] which results in increased reduction of Oxygen, in Induced Pluripotent Stem Cells, Myocytes, Cardiac, Cells, Cultured (PMID 29741611)
- annonacin inhibits the reaction [Oxygen deficiency results in increased angiogenesis], in Human Umbilical Vein Endothelial Cells, Cells, Cultured (PMID 20423107)
- mycothiazole inhibits the reaction [Oxygen deficiency results in increased angiogenesis], in Cell Line, Tumor (PMID 20637638)
- Oxygen deficiency results in increased angiogenesis, in Umbilicus, Fetal Blood, Cells, Cultured (PMID 22652775)
- Oxygen deficiency results in increased angiogenesis, in Human Umbilical Vein Endothelial Cells, Cells, Cultured (PMID 20423107)
- Nitric Oxide inhibits the reaction [Oxygen deficiency results in increased apoptotic DNA fragmentation], in HT29 Cells (PMID 10356289)
